Tricarboxylic acid cycle in Burkholderia thailandensis (strain ATCC 700388 / DSM 13276 / CCUG 48851 / CIP 106301 / E264)

Class: Carbohydrate metabolism

Sub-pathway: succinate from succinyl-CoA (ligase route)
Step 1 of 1: Succinate--CoA ligase [ADP-forming] subunit beta, gene sucC (BTH_I0646), UniProt Q2T0U7, EC 6.2.1.5
  succinyl-CoA + ADP + phosphate => succinate + ATP + CoA [RHEA:17661]
  succinyl-CoA + GDP + phosphate => GTP + succinate + CoA [RHEA:22120]
  Cofactors: Mg(2+)
  Evidence for the pathway: by sequence model
